Relations of Homo sapiens METTL21A in Comparative Toxicogenomics Database, through Pathway Commons
Gene-to-gene relations here were derived automatically, often by joining two papers through a shared chemical. They need not mean that one gene acts on the other.

METTL21A has its expression controlled by INS [PMID 28628672]; NOG [PMID 27188386]; PIK3CA [PMID 20453058].
METTL21A is affected by 2,3,7,8-tetrachlorodibenzodioxine [PMID 20106945, 21632981]; 3-isobutyl-1-methyl-7H-xanthine [PMID 28628672]; 4,4'-sulfonyldiphenol [PMID 28628672]; Arsenic [PMID 25304211]; all-trans-retinoic acid [PMID 23724009]; aristolochic acid A [PMID 33212167]; avobenzone [PMID 31016361]; benzo[a]pyrene diol epoxide I [PMID 19150397]; bisphenol A [PMID 28628672]; bortezomib [PMID 20977926]; butanal [PMID 26079696]; caffeine [PMID 35688186]; copper(II) sulfate [PMID 19549813]; crocidolite asbestos [PMID 29523930]; dexamethasone [PMID 28628672]; dorsomorphin [PMID 27188386]; entinostat [PMID 27188386]; ethyl methanesulfonate [PMID 23649840]; hydrogen peroxide [PMID 21179406]; hydroquinone [PMID 31256213]; indometacin [PMID 28628672]; panobinostat [PMID 27188386]; paracetamol [PMID 26690555]; phenylmercury acetate [PMID 26272509, 27188386]; quercetin [PMID 21632981].
METTL21A is affected by silicon dioxide [PMID 25895662]; temozolomide [PMID 31758290]; trichostatin A [PMID 26272509, 27188386]; urethane [PMID 28818685]; valproic acid [PMID 21427059, 23179753, 24383497, 25979313, 26272509, 27188386 and 1 more].